Curated chemical-gene interactions, Comparative Toxicogenomics Database
Organism: Cavia

Interactions in context:
- the compound promotes the reaction [Acetylcholine results in increased activity of CHRM3 protein] (PMID 10101037)

Compound: N-chloromethylbrucine (MeSH C118330)
